MNXR178868: TRANS-RXNAVI-26524.ce.brachyexp.CPD-3607_CPD-3607

Reaction: PMF [side 1] + alpha-L-glucose [side 1] = PMF [side 2] + alpha-L-glucose [side 2]
Mass and charge balanced. Transport between compartments.

The same reaction in each source database:
- ModelSEED rxn29581 (TRANS-RXNAVI-26524.ce.brachyexp.CPD-3607_CPD-3607): H+ [outside] + L-Glucose [outside] = H+ [inside] + L-Glucose [inside]
